SCF-beta-TrCP (SCF-beta-TrCP complex [cytosol])
Signalling relations curated in SPIKE. Organism: Homo sapiens.
Generated from Reactome SCF_beta_TrCP_complex__cytosol_1Trends Biochem. Sci. 31, 324?332 (2006).

Complex with members: BTRC, SKP1, CUL1
Upstream: WEE1 activates (+) SCF-beta-TrCP, acting on SKP1 [Branzei 2008, PMID 18285803]
Upstream: UBE2M activates (+) SCF-beta-TrCP by neddylation, acting on CUL1 [Read 2000, PMID 10713156]
Downstream: SCF-beta-TrCP inhibits (-) PER2 by ubiquitination [Busino 2007, PMID 17463251] [Yang 2008, PMID 19106159]
Downstream: SCF-beta-TrCP inhibits (-) PER1 by ubiquitination [Yang 2008, PMID 19106159] [Shirogane 2005, PMID 15917222]
Downstream: SCF-beta-TrCP inhibits (-) CLSPN by ubiquitination. Leads to proteosomal degredation [Branzei 2008, PMID 18285803]
Downstream: SCF-beta-TrCP inhibits (-) WEE1 by ubiquitination. lEADS TO PROTEOSOME DEGREDATION

Nat Rev Mol Cell Biol. 2008 Apr;9(4):297-308. [Branzei 2008, PMID 18285803]
Downstream: SCF-beta-TrCP inhibits (-) CDC25A by ubiquitination [Gutierrez 2006, PMID 16647857]
Downstream: SCF-beta-TrCP inhibits (-) FANCM by ubiquitination [Bassermann 2009, PMID 19680264]
Downstream: SCF-beta-TrCP inhibits (-) FBXO5 by ubiquitination [Eldridge 2006, PMID 16439210]
Downstream: SCF-beta-TrCP inhibits (-) CTNNB1 by ubiquitination [Su 2008, PMID 19061640]